dissimilatory dimethyldisulfide reductase
EC 1.8.1.21
Class: Oxidoreductases > Acting on a sulfur group of donors > With NAD+ or NADP+ as acceptor
Systematic name: methanethiol:NAD+ oxidoreductase (dimethyl disulfide-forming)

Reaction:
2 methanethiol + NAD+ = dimethyl disulfide + NADH + H+

Reactions in KEGG:
2 Methanethiol + NAD+ <=> Dimethyl disulfide + NADH + H+ (R12457)

Substrates:
methanethiol; NAD+

Products:
dimethyl disulfide; NADH; H+

Comment:
The enzyme's activity has been demonstrated in the bacterium Thiobacillus thioparus E6. The methanethiol formed is eventually oxidized to sulfate and carbon dioxide, and the latter assimilated for autotrophic growth.

History:
EC 1.8.1.21 created 2019

References:
Smith et al. Isolation and physiological characterization of authotrophic sulphur bacteria oxidizing dimethyldisulphide as sole source of energy. J Gen Microbiol 134:1407-1417 (1988)
Smith et al. Mechanism of oxidation of dimethyl disulphide by Thiobacillus thioparus E6. J Gen Microbiol 134:3031-3039 (1988)
